Regulator: ZZEF1 (zinc finger ZZ-type and EF-hand domain containing 1)
Species: Homo sapiens
Database: CollecTRI2
Regulator class: candidate transcription cofactor
Content: signed links from curated resources and from text mining of abstracts (ExTRI2); counts in brackets are statements of an increase or a decrease

Activated targets (1):
- GRIN1 (glutamate ionotropic receptor NMDA type subunit 1): ExTRI2 (3 up, 0 down); PMID 33158444, 35674087

Repressed targets (1):
- PTPN4 (protein tyrosine phosphatase non-receptor type 4): ExTRI2; PMID 33158444
